Pathway figure: Deregulated MicroRNAs in Age-Related Macular Degeneration Pathology
Paper: The Role of Deregulated MicroRNAs in Age-Related Macular Degeneration Pathology. Hanan ElShelmani, et al. Transl Vis Sci Technol. 2021 Feb;10(2):12. PMC7881277, F2
Automatic matches of the figure's words to Homo sapiens gene names (unchecked): F2R, TFPI, F3, CPB2, F7, F10, F2, F5, F11, F9, F8, VWF, THBD, A2M, PROC, PLAT, PLAU, PLAUR, F12, PLG, KLKB1, CD59, C3, C6, C7, C9, C2, C4A, CR2

Caption: Complement and coagulation cascade and the predicted gene targets of miR-410 (CD55, PLAU) and miR-19a (F3, CR2), which are involved in the extrinsic pathway (vascular injury), as well as cell adhesion, migration and proliferation, B-cell receptors signaling pathway and C3 convertase formation. Core image from KEGG.
